Pithd1 (MGI:MGI:1913443)
Organism: Mus musculus
Type: Gene Ontology causal activity model

Annotated activities:
- Pithd1 acts causally upstream of or within regulation of proteasomal protein catabolic process (occurs in testis) [mutant phenotype: PMID 31915251]
- Pithd1 acts causally upstream of or within penetration of zona pellucida [mutant phenotype: PMID 31915251]
- Pithd1 acts causally upstream of or within sperm motility [mutant phenotype: PMID 31915251]
- Pithd1 acts causally upstream of or within regulation of proteasomal protein catabolic process (occurs in spermatid) [mutant phenotype: PMID 31915251]
- Pithd1 acts causally upstream of or within spermatid development [mutant phenotype: PMID 31915251]
- Pithd1 acts causally upstream of or within penetration of cumulus oophorus [mutant phenotype: PMID 31915251]
- Pithd1 has protein binding; input Psma6; occurs in testis [physical interaction: PMID 31915251]
- Pithd1 has protein binding; input Psmb8; occurs in testis [physical interaction: PMID 31915251]
Other statements:
- Pithd1 (located in cytoplasm (part of spermatid)) [direct assay: PMID 31915251]
- Pithd1 (located in sperm cytoplasmic droplet) [direct assay: PMID 31915251]